# ywbLMN

Organism: Bacillus subtilis 168
Source: DBTBS 4.1

Genes
Genes Synonyms Direction Genome position Function COG ID
ywbL ipa-27d, ipa-27d - 3928128..3929573

 
ywbM ipa-28d, ipa-28d - 3926974..3928131

 
ywbN ipa-29d, ipa-29d - 3925705..3926955

 

Operon evidence: Genome analysis
Reference: Presecan E, et al. (1997), Huang X & Helmann JD (1998), Huang X, et al. (1998), Baichoo N, et al. (2002)

Promoters

Binding factor Regulation Location Absolute position Binding seq.(cis-element) Experimental evidence
Fur Negative ND 3930552..3930601 CTATGATTATGTTATACAATGATAATCATTTTCAATTATAGGAGGAACAT Baichoo N, et al. (2002): FT
Ollinger J, et al. (2006): DB SDS-PAGE
SigW Promoter -39:+6 3928032..3928076 AAATACAAAACAAATGATCAGTCCTATACGTCTTATGATAAATTA Huang X, et al. (1998): RO
Cao M, et al. (2002): ROMA AR RG PE
SigX Promoter -39:+6 3928032..3928076 AAATACAAAACAAATGATCAGTCCTATACGTCTTATGATAAATTA Huang X & Helmann JD (1998): RO PE
Huang X, et al. (1998): RO

Terminator

No Data
